IKBKG: innate immunity interactions
Curated in InnateDB. Organism: Homo sapiens.

CALB1 interacts with IKBKG (physical association). affinity chromatography technology, PMID 20098747; protein array, PMID 20098747; pull down, epithelial cell, embryonic kidney cell line, PMID 20098747; anti tag coimmunoprecipitation, epithelial cell, embryonic kidney cell line, PMID 20098747
CDC37 interacts with IKBKG (physical association). tandem affinity purification, PMID 14743216; anti tag coimmunoprecipitation, embryonic kidney cell line, PMID 14743216; affinity chromatography technology, PMID 14743216; affinity chromatography technology, PMID 11864612; affinity chromatography technology, PMID 25036637
CHUK physically interacts with IKBKG (physical interaction). affinity chromatography technology, PMID 11877453; gst pull down, PMID 10968790; pull down, PMID 20098747; pull down, PMID 11877453; unspecified method, PMID 16583354; pull down, PMID 10980203; pull down, PMID 17000764; pull down, PMID 16583354; pull down, PMID 15184390; enzymatic study, PMID 16497931; enzymatic study, PMID 22547678
Complex of 3 interactors (physical association). anti tag coimmunoprecipitation, kidney cell line, PMID 17468758
FGR interacts with IKBKG (physical association). protein array, PMID 20098747; affinity chromatography technology, PMID 23131831
GIT2 interacts with IKBKG (physical association). coimmunoprecipitation, epithelial cell, embryonic kidney cell line, PMID 21988832; affinity chromatography technology, PMID 21988832
IKBKB interacts with IKBKG (physical association). anti tag coimmunoprecipitation, PMID 16319058; anti bait coimmunoprecipitation, PMID 16938294; anti tag coimmunoprecipitation, PMID 17568778; anti tag coimmunoprecipitation, embryonic kidney cell line, PMID 14743216; affinity chromatography technology, PMID 20098747; affinity chromatography technology, PMID 15802604; affinity chromatography technology, PMID 11971985; affinity chromatography technology, PMID 9751060; affinity chromatography technology, PMID 18207244; affinity chromatography technology, PMID 22099304; affinity chromatography technology, PMID 21903422; affinity chromatography technology, PMID 20932476; affinity chromatography technology, PMID 19365808; affinity chromatography technology, PMID 19815509; affinity chromatography technology, PMID 16603398; affinity chromatography technology, PMID 19820708; affinity chromatography technology, PMID 19656241; affinity chromatography technology, PMID 11864612; affinity chromatography technology, PMID 12133833; affinity chromatography technology, PMID 16611882; affinity chromatography technology, PMID 20167598; affinity chromatography technology, PMID 12612076; affinity chromatography technology, PMID 16906147; affinity chromatography technology, PMID 20368414; affinity chromatography technology, PMID 15749833; affinity chromatography technology, PMID 17693255; affinity chromatography technology, PMID 12459277; affinity chromatography technology, PMID 16497931; affinity chromatography technology, PMID 18037881; affinity chromatography technology, PMID 16547522; affinity chromatography technology, PMID 17977820; affinity chromatography technology, PMID 22605335; affinity chromatography technology, PMID 21803029; affinity chromatography technology, PMID 18949366; affinity chromatography technology, PMID 18583959; affinity chromatography technology, PMID 12486103; affinity chromatography technology, PMID 18266467; affinity chromatography technology, PMID 22990857; affinity chromatography technology, PMID 17363973; affinity chromatography technology, PMID 17568778; protein array, PMID 20098747; pull down, epithelial cell, embryonic kidney cell line, PMID 20098747; anti tag coimmunoprecipitation, epithelial cell, embryonic kidney cell line, PMID 20098747; coimmunoprecipitation, fibroblast, skin, PMID 24369075; anti tag coimmunoprecipitation, PMID 16126728; anti tag coimmunoprecipitation, PMID 16129692; affinity chromatography technology, PMID 23986494; affinity chromatography technology, PMID 24469399; affinity chromatography technology, PMID 23131831
IKBKG interacts with ADAP2 (physical association). protein array, PMID 20098747
IKBKG interacts with AKT1 (physical association). affinity chromatography technology, PMID 20837477; protein array, PMID 20098747
IKBKG interacts with ALK (physical association). protein array, PMID 20098747
IKBKG interacts with AMMECR1L (physical association). protein array, PMID 20098747
IKBKG interacts with ANXA1 (physical association). coimmunoprecipitation, epithelial cell, breast adenocarcinoma cell line, PMID 21383699; affinity chromatography technology, PMID 21383699
IKBKG interacts with APRT (physical association). protein array, PMID 20098747
IKBKG interacts with ARGLU1 (physical association). protein array, PMID 20098747
IKBKG interacts with ARL6IP4 (physical association). protein array, PMID 20098747
IKBKG interacts with ARPP19 (physical association). protein array, PMID 20098747
IKBKG interacts with ATG16L1 (physical association). anti tag coimmunoprecipitation, embryonic kidney cell line, PMID 14743216; affinity chromatography technology, PMID 14743216; tandem affinity purification, PMID 14743216
IKBKG interacts with AVPI1 (physical association). protein array, PMID 20098747
IKBKG interacts with BCL10 (physical association). pull down, T cell, T-lymphocyte cell line, PMID 14695475; coimmunoprecipitation, T cell, T-lymphocyte cell line, PMID 14695475
IKBKG interacts with BID (physical association). anti tag coimmunoprecipitation, epithelial cell, embryonic kidney cell line, PMID 21552281
IKBKG interacts with BIRC2 (physical association). anti tag coimmunoprecipitation, kidney cell line, PMID 12867425; coimmunoprecipitation, epithelial cell, cervical cancer cell line, PMID 12867425
IKBKG interacts with C19orf12 (physical association). protein array, PMID 20098747
IKBKG interacts with C19orf57 (physical association). protein array, PMID 20098747
IKBKG interacts with CDK2 (physical association). affinity chromatography technology, PMID 20098747; protein array, PMID 20098747; pull down, epithelial cell, embryonic kidney cell line, PMID 20098747; anti tag coimmunoprecipitation, epithelial cell, embryonic kidney cell line, PMID 20098747
IKBKG interacts with CETN3 (physical association). protein array, PMID 20098747
IKBKG interacts with CHUK (physical association). anti bait coimmunoprecipitation, PMID 17363973; anti bait coimmunoprecipitation, PMID 16938294; anti tag coimmunoprecipitation, PMID 17568778; tandem affinity purification, PMID 14743216; anti tag coimmunoprecipitation, embryonic kidney cell line, PMID 14743216; affinity chromatography technology, PMID 9751060; affinity chromatography technology, PMID 18207244; affinity chromatography technology, PMID 19815509; affinity chromatography technology, PMID 21903422; affinity chromatography technology, PMID 21703539; affinity chromatography technology, PMID 18079694; affinity chromatography technology, PMID 11864612; anti bait coimmunoprecipitation, PMID 19666608; affinity chromatography technology, PMID 20368414; affinity chromatography technology, PMID 10733566; affinity chromatography technology, PMID 12138192; affinity chromatography technology, PMID 17728323; affinity chromatography technology, PMID 16611882; affinity chromatography technology, PMID 12612076; affinity chromatography technology, PMID 17244613; affinity chromatography technology, PMID 12459277; affinity chromatography technology, PMID 15749833; affinity chromatography technology, PMID 11485410; affinity chromatography technology, PMID 12244103; affinity chromatography technology, PMID 22605335; affinity chromatography technology, PMID 17977820; affinity chromatography technology, PMID 16497931; affinity chromatography technology, PMID 18949366; affinity chromatography technology, PMID 17363973; affinity chromatography technology, PMID 17568778; affinity chromatography technology, PMID 22990857; affinity chromatography technology, PMID 18266467; affinity chromatography technology, PMID 12486103; anti bait coimmunoprecipitation, PMID 20368414; protein array, PMID 20098747; coimmunoprecipitation, fibroblast, skin, PMID 24369075; anti tag coimmunoprecipitation, PMID 16126728; affinity chromatography technology, PMID 23986494; affinity chromatography technology, PMID 24469399; affinity chromatography technology, PMID 23131831
IKBKG interacts with CNOT7 (physical association). protein array, PMID 20098747
IKBKG interacts with CPNE2 (physical association). protein array, PMID 20098747
IKBKG interacts with CUEDC1 (physical association). protein array, PMID 20098747
IKBKG interacts with DAPK1 (physical association). protein array, PMID 20098747
IKBKG interacts with DDX19B (physical association). protein array, PMID 20098747
IKBKG interacts with DNAJC8 (physical association). protein array, PMID 20098747
IKBKG interacts with DYNC1LI1 (physical association). far western blotting, PMID 20026645
IKBKG interacts with EGR1 (physical association). chromatin immunoprecipitation array, monocyte, peripheral blood, PMID 19374776
IKBKG interacts with EIF1AX (physical association). protein array, PMID 20098747
IKBKG interacts with EPHA4 (physical association). protein array, PMID 20098747
IKBKG interacts with FLT3 (physical association). protein array, PMID 20098747
IKBKG interacts with FLT4 (physical association). protein array, PMID 20098747
IKBKG interacts with FOS (physical association). anti tag coimmunoprecipitation, epithelial cell, embryonic kidney cell line, PMID 18080803
IKBKG interacts with FRMD8 (physical association). protein array, PMID 20098747
IKBKG interacts with GADD45G (physical association). protein array, PMID 20098747
IKBKG interacts with GADD45GIP1 (physical association). protein array, PMID 20098747
IKBKG interacts with GEMIN2 (physical association). protein array, PMID 20098747
IKBKG interacts with GNGT1 (physical association). protein array, PMID 20098747
IKBKG interacts with GRK4 (physical association). protein array, PMID 20098747
IKBKG interacts with GYG2 (physical association). protein array, PMID 20098747
IKBKG interacts with H1F0 (physical association). protein array, PMID 20098747
IKBKG interacts with HBZ (physical association). protein array, PMID 20098747
IKBKG interacts with HPCAL1 (physical association). protein array, PMID 20098747
IKBKG interacts with HSP90AB1 (physical association). anti tag coimmunoprecipitation, embryonic kidney cell line, PMID 14743216
IKBKG interacts with IKBKB (physical association). coimmunoprecipitation, epithelial cell, embryonic kidney cell line, PMID 19820708
IKBKG interacts with IRAK1 (physical association). anti bait coimmunoprecipitation, monocyte, peripheral blood, PMID 21220427; affinity chromatography technology, PMID 17997719; affinity chromatography technology, PMID 18347055; affinity chromatography technology, PMID 18180283; affinity chromatography technology, PMID 21220427; anti bait coimmunoprecipitation, PMID 23104095; affinity chromatography technology, PMID 23986494; affinity chromatography technology, PMID 24735611
IKBKG interacts with IRAK1 (physical association). anti tag coimmunoprecipitation, epithelial cell, embryonic kidney cell line, PMID 17997719
IKBKG interacts with ITK (physical association). protein array, PMID 20098747
IKBKG interacts with JAK2 (physical association). protein array, PMID 20098747
IKBKG interacts with JAK3 (physical association). protein array, PMID 20098747
IKBKG interacts with JUN (physical association). anti tag coimmunoprecipitation, epithelial cell, embryonic kidney cell line, PMID 18080803
IKBKG interacts with KIAA1598 (physical association). protein array, PMID 20098747
IKBKG interacts with KIR3DX1 (physical association). protein array, PMID 20098747
IKBKG interacts with KRT18 (physical association). coimmunoprecipitation, epithelial cell, embryonic kidney cell line, PMID 21988832; affinity chromatography technology, PMID 21988832
IKBKG interacts with KRT8 (physical association). protein array, PMID 20098747; affinity chromatography technology, PMID 21988832
IKBKG interacts with LCK (physical association). protein array, PMID 20098747
IKBKG interacts with LGALS2 (physical association). protein array, PMID 20098747
IKBKG interacts with LMCD1 (physical association). protein array, PMID 20098747
IKBKG interacts with LPXN (physical association). protein array, PMID 20098747
IKBKG interacts with LUC7L2 (physical association). protein array, PMID 20098747
IKBKG interacts with LZIC (physical association). protein array, PMID 20098747
IKBKG interacts with MAP3K2 (physical association). protein array, PMID 20098747
IKBKG interacts with MCM10 (physical association). protein array, PMID 20098747
IKBKG interacts with MCM7 (physical association). protein array, PMID 20098747
IKBKG interacts with MERTK (physical association). protein array, PMID 20098747
IKBKG interacts with MYL5 (physical association). protein array, PMID 20098747
IKBKG interacts with MZT2A (physical association). protein array, PMID 20098747
IKBKG interacts with NAP1L5 (physical association). protein array, PMID 20098747
IKBKG interacts with NCOA3 (physical association). anti bait coimmunoprecipitation, epithelial cell, cervical cancer cell line, PMID 11971985
IKBKG interacts with NECAB3 (physical association). protein array, PMID 20098747
IKBKG interacts with NHP2 (physical association). protein array, PMID 20098747
IKBKG interacts with NLRX1 (physical association). anti tag coimmunoprecipitation, epithelial cell, embryonic kidney cell line, PMID 21703539; affinity chromatography technology, PMID 21703539
IKBKG interacts with NOTCH1 (physical association). coimmunoprecipitation, epithelial cell, cervical cancer cell line, PMID 18560356
IKBKG interacts with NRARP (physical association). protein array, PMID 20098747
IKBKG interacts with NRBF2 (physical association). protein array, PMID 20098747
IKBKG interacts with NTMT1 (physical association). protein array, PMID 20098747
IKBKG interacts with ODAM (physical association). protein array, PMID 20098747
IKBKG interacts with PCK1 (physical association). protein array, PMID 20098747
IKBKG interacts with PDCL (physical association). protein array, PMID 20098747
IKBKG interacts with PFDN5 (physical association). protein array, PMID 20098747
IKBKG interacts with PHF7 (physical association). protein array, PMID 20098747
IKBKG interacts with PIM2 (physical association). protein array, PMID 20098747
IKBKG interacts with PLEKHJ1 (physical association). protein array, PMID 20098747
IKBKG interacts with PNMAL1 (physical association). protein array, PMID 20098747
IKBKG interacts with PRKD3 (physical association). protein array, PMID 20098747
IKBKG interacts with PSMA3 (physical association). protein array, PMID 20098747
IKBKG interacts with RBCK1 (physical association). anti tag coimmunoprecipitation, epithelial cell, embryonic kidney cell line, PMID 21709223; affinity chromatography technology, PMID 21709223; affinity chromatography technology, PMID 23032186; affinity chromatography technology, PMID 21811235; protein array, PMID 20098747; affinity chromatography technology, PMID 23732909; affinity chromatography technology, PMID 23986494; anti tag coimmunoprecipitation, PMID 21455180
IKBKG interacts with RBM34 (physical association). protein array, PMID 20098747
IKBKG interacts with RET (physical association). protein array, PMID 20098747
IKBKG interacts with RIPK2 (physical association). anti tag coimmunoprecipitation, epithelial cell, embryonic kidney cell line, PMID 21552281; affinity chromatography technology, PMID 10880512; affinity chromatography technology, PMID 18079694; coimmunoprecipitation, PMID 10880512
IKBKG interacts with RNF7 (physical association). affinity chromatography technology, PMID 20098747; protein array, PMID 20098747
IKBKG interacts with ROR2 (physical association). protein array, PMID 20098747
IKBKG interacts with ROS1 (physical association). protein array, PMID 20098747
IKBKG interacts with RPAP3 (physical association). affinity chromatography technology, PMID 21184742; protein array, PMID 20098747
IKBKG interacts with RPL41 (physical association). protein array, PMID 20098747
IKBKG interacts with RPS12 (physical association). protein array, PMID 20098747
IKBKG interacts with RPS6KB2 (physical association). protein array, PMID 20098747
IKBKG interacts with RUSC1 (physical association). anti tag coimmunoprecipitation, epithelial cell, embryonic kidney cell line, PMID 19365808
IKBKG interacts with SAG (physical association). pull down, epithelial cell, embryonic kidney cell line, PMID 20098747; anti tag coimmunoprecipitation, epithelial cell, embryonic kidney cell line, PMID 20098747
IKBKG interacts with SCLT1 (physical association). protein array, PMID 20098747
IKBKG interacts with SEPT9 (physical association). protein array, PMID 20098747
IKBKG interacts with SGK1 (physical association). protein array, PMID 20098747
IKBKG interacts with SHARPIN (physical association). anti tag coimmunoprecipitation, epithelial cell, embryonic kidney cell line, PMID 21709223; affinity chromatography technology, PMID 21709223; affinity chromatography technology, PMID 23032186; anti bait coimmunoprecipitation, PMID 23032186; affinity chromatography technology, PMID 23986494; anti bait coimmunoprecipitation, PMID 21455180
IKBKG interacts with SQSTM1 (physical association). anti bait coimmunoprecipitation, T cell, T-lymphocyte cell line, PMID 16874300
IKBKG interacts with SRPK1 (physical association). protein array, PMID 20098747
IKBKG interacts with STK25 (physical association). protein array, PMID 20098747
IKBKG interacts with SYT1 (physical association). affinity chromatography technology, PMID 20098747; protein array, PMID 20098747; anti tag coimmunoprecipitation, epithelial cell, embryonic kidney cell line, PMID 20098747
IKBKG interacts with TANK (physical association). anti bait coimmunoprecipitation, epithelial cell, cervical cancer cell line, PMID 21419663; affinity chromatography technology, PMID 20484576; affinity chromatography technology, PMID 12133833; affinity chromatography technology, PMID 17468758
IKBKG interacts with TANK (physical association). anti tag coimmunoprecipitation, embryonic kidney cell line, PMID 19854139
IKBKG interacts with TBC1D7 (physical association). protein array, PMID 20098747
IKBKG interacts with TBK1 (physical association). tandem affinity purification, PMID 14743216; anti tag coimmunoprecipitation, embryonic kidney cell line, PMID 14743216; affinity chromatography technology, PMID 14743216; affinity chromatography technology, PMID 21903422; affinity chromatography technology, PMID 23028469; protein array, PMID 20098747
IKBKG interacts with TCEANC (physical association). protein array, PMID 20098747
IKBKG interacts with TCP10L (physical association). protein array, PMID 20098747
IKBKG interacts with TCP11 (physical association). protein array, PMID 20098747
IKBKG interacts with TCP11L1 (physical association). protein array, PMID 20098747
IKBKG interacts with TEC (physical association). protein array, PMID 20098747
IKBKG interacts with TEK (physical association). protein array, PMID 20098747
IKBKG interacts with TMA16 (physical association). protein array, PMID 20098747
IKBKG interacts with TPT1 (physical association). protein array, PMID 20098747
IKBKG interacts with TRAF3 (physical association). pull down, PMID 19854139; affinity chromatography technology, PMID 22901541
IKBKG interacts with TRIM14 (physical association). anti tag coimmunoprecipitation, epithelial cell, embryonic kidney cell line, PMID 24379373; pull down, PMID 24379373
IKBKG interacts with TRIM23 (physical association). anti bait coimmunoprecipitation, epithelial cell, embryonic kidney cell line, PMID 20724660; affinity chromatography technology, PMID 20724660
IKBKG interacts with TRIM41 (physical association). protein array, PMID 20098747
IKBKG interacts with TSLP (physical association). protein array, PMID 20098747
IKBKG interacts with TTYH2 (physical association). protein array, PMID 20098747
IKBKG interacts with TYRO3 (physical association). protein array, PMID 20098747
IKBKG interacts with Traf6 (physical association). pull down, embryonic fibroblast cell line, PMID 18617513
IKBKG interacts with UBC (physical association). anti tag coimmunoprecipitation, PMID 16874300; anti bait coimmunoprecipitation, PMID 17363905; anti tag coimmunoprecipitation, PMID 17363905; pull down, epithelial cell, embryonic kidney cell line, PMID 19285159; affinity chromatography technology, PMID 12867425; affinity chromatography technology, PMID 14748687; affinity chromatography technology, PMID 14651848; affinity chromatography technology, PMID 17135271; affinity chromatography technology, PMID 16360037; affinity chromatography technology, PMID 18952891; affinity chromatography technology, PMID 20932475; affinity chromatography technology, PMID 21896478; affinity chromatography technology, PMID 19897484; affinity chromatography technology, PMID 16603398; affinity chromatography technology, PMID 21220427; affinity chromatography technology, PMID 19820708; affinity chromatography technology, PMID 20837477; affinity chromatography technology, PMID 20010814; affinity chromatography technology, PMID 19365808; affinity chromatography technology, PMID 21513986; affinity chromatography technology, PMID 17314283; affinity chromatography technology, PMID 15620648; affinity chromatography technology, PMID 21184742; affinity chromatography technology, PMID 22118674; affinity chromatography technology, PMID 21113135; affinity chromatography technology, PMID 20164171; affinity chromatography technology, PMID 18620544; affinity chromatography technology, PMID 17728323; affinity chromatography technology, PMID 21862596; affinity chromatography technology, PMID 19285159; affinity chromatography technology, PMID 19033441; affinity chromatography technology, PMID 21862579; affinity chromatography technology, PMID 21890473; affinity chromatography technology, PMID 21458669; affinity chromatography technology, PMID 21097508; affinity chromatography technology, PMID 22505724; affinity chromatography technology, PMID 23032187; affinity chromatography technology, PMID 19880420; affinity chromatography technology, PMID 19763089; affinity chromatography technology, PMID 20724660; affinity chromatography technology, PMID 16547522; affinity chromatography technology, PMID 22605335; affinity chromatography technology, PMID 19373254; affinity chromatography technology, PMID 21803029; affinity chromatography technology, PMID 19854204; affinity chromatography technology, PMID 21139048; affinity chromatography technology, PMID 16497931; affinity chromatography technology, PMID 21963094; affinity chromatography technology, PMID 21906983; affinity chromatography technology, PMID 18212736; affinity chromatography technology, PMID 17363905; affinity chromatography technology, PMID 21811235; affinity chromatography technology, PMID 16874300; affinity chromatography technology, PMID 22732732; affinity chromatography technology, PMID 14695475; affinity chromatography technology, PMID 23000965; affinity chromatography technology, PMID 23575687; affinity chromatography technology, PMID 23746843; affinity chromatography technology, PMID 23102662; affinity chromatography technology, PMID 23732909; affinity chromatography technology, PMID 23807287; affinity chromatography technology, PMID 23986494; affinity chromatography technology, PMID 24100029; affinity chromatography technology, PMID 24270572; affinity chromatography technology, PMID 24456201; affinity chromatography technology, PMID 24270048; affinity chromatography technology, PMID 24586659; affinity chromatography technology, PMID 24469399; affinity chromatography technology, PMID 24491438; affinity chromatography technology, PMID 24832601; affinity chromatography technology, PMID 24816145; affinity chromatography technology, PMID 23131831; affinity chromatography technology, PMID 24957606; affinity chromatography technology, PMID 25152375; affinity chromatography technology, PMID 24457965
IKBKG interacts with USP7 (physical association). tandem affinity purification, epithelial cell, kidney cell line, PMID 18952891; coimmunoprecipitation, monocyte, peripheral blood, PMID 18952891
IKBKG interacts with VAMP3 (physical association). protein array, PMID 20098747
IKBKG interacts with WDR5 (physical association). protein array, PMID 20098747
IKBKG physically interacts with ATM (physical interaction). coimmunoprecipitation, kidney cell line, PMID 16497931; protein kinase assay, PMID 16497931
IKBKG physically interacts with ATM (physical interaction; IKBKG as enzyme target, IKBKG as phospho acceptor, ATM as enzyme). coimmunoprecipitation, kidney cell line, PMID 16497931; protein kinase assay, PMID 16497931
IKBKG physically interacts with CARD10 (physical interaction). coimmunoprecipitation, kidney cell line, PMID 15184390
IKBKG physically interacts with CARD10 (physical interaction). two hybrid, PMID 15184390; anti tag coimmunoprecipitation, T cell, T-lymphocyte cell line, PMID 15184390; pull down, PMID 15184390
IKBKG physically interacts with CDC37 (physical interaction). coimmunoprecipitation, epithelial cell, cervical cancer cell line, PMID 11864612
IKBKG physically interacts with CHUK (physical interaction). coimmunoprecipitation, epithelial cell, cervical cancer cell line, PMID 17702576
IKBKG physically interacts with CREBBP (physical interaction). anti tag coimmunoprecipitation, kidney cell line, PMID 14597638
IKBKG physically interacts with CREBBP (physical interaction). gst pull down, PMID 14597638; two hybrid, PMID 14597638
IKBKG physically interacts with CYLD (physical interaction). anti tag coimmunoprecipitation, epithelial cell, cervical cancer cell line, PMID 15341735; two hybrid, PMID 12917689; anti tag coimmunoprecipitation, PMID 15870263; two hybrid, PMID 12917691; pull down, PMID 12917689; enzymatic study, PMID 12917691; two hybrid, PMID 21988832
IKBKG physically interacts with CYLD (physical interaction). anti tag coimmunoprecipitation, kidney cell line, PMID 12917690; anti tag coimmunoprecipitation, kidney cell line, PMID 12917689; pull down, kidney cell line, PMID 12917689
IKBKG physically interacts with DNAJA3 (physical interaction). gst pull down, epithelial cell, ovary, PMID 15601829
IKBKG physically interacts with HSP90AA1 (physical interaction). coimmunoprecipitation, epithelial cell, cervical cancer cell line, PMID 11864612
IKBKG physically interacts with HSPA1A (physical interaction). coimmunoprecipitation, kidney cell line, PMID 11877453
IKBKG physically interacts with IKBKB (physical interaction). anti tag coimmunoprecipitation, kidney cell line, PMID 12133833; coimmunoprecipitation, T cell, T-lymphocyte cell line, PMID 16603398
IKBKG physically interacts with IKBKB (physical interaction). gst pull down, PMID 10968790; gst pull down, PMID 18037881; anti tag coimmunoprecipitation, PMID 12612076; x-ray crystallography, PMID 18462684; tandem affinity purification, PMID 14743216; anti tag coimmunoprecipitation, epithelial cell, cervical cancer cell line, PMID 11583588; two hybrid, PMID 20098747; pull down, PMID 20098747; coimmunoprecipitation, PMID 15802604; anti bait coimmunoprecipitation, PMID 19666608; anti bait coimmunoprecipitation, PMID 19706536; pull down, PMID 12612076; pull down, PMID 10980203; pull down, PMID 19422324; pull down, PMID 15184390; pull down, PMID 17000764; unspecified method, PMID 16583354; enzymatic study, PMID 17977820; pull down, PMID 18266324; anti bait coimmunoprecipitation, PMID 20368414; anti tag coimmunoprecipitation, PMID 21423167; pull down, PMID 23506214; pull down, PMID 24266532; pull down, PMID 24240172
IKBKG physically interacts with IRAK1 (physical interaction). pull down, kidney cell line, PMID 18180283; coimmunoprecipitation, kidney cell line, PMID 18180283
IKBKG physically interacts with MAP3K14 (physical interaction). anti tag coimmunoprecipitation, kidney cell line, PMID 9927690
IKBKG physically interacts with MAP3K14 (physical interaction). gst pull down, PMID 9927690
IKBKG physically interacts with MAP3K7 (physical interaction). pull down, kidney cell line, PMID 18180283
IKBKG physically interacts with MUC1 (physical interaction). gst pull down, PMID 18037881
IKBKG physically interacts with NLRP2 (physical interaction). anti tag coimmunoprecipitation, embryonic kidney cell line, PMID 15456791
IKBKG physically interacts with PPM1B (physical interaction). anti tag coimmunoprecipitation, kidney cell line, PMID 14585847
IKBKG physically interacts with PPM1B (physical interaction). coimmunoprecipitation, epithelial cell, cervical cancer cell line, PMID 14585847
IKBKG physically interacts with RIPK1 (physical interaction). anti tag coimmunoprecipitation, kidney cell line, PMID 14653779; pull down, epithelial cell, cervical cancer cell line, PMID 17702576; coimmunoprecipitation, kidney cell line, PMID 17702576; anti tag coimmunoprecipitation, kidney cell line, PMID 9927690; coimmunoprecipitation, T cell, T-lymphocyte cell line, PMID 16603398
IKBKG physically interacts with RIPK1 (physical interaction). coimmunoprecipitation, epithelial cell, cervical cancer cell line, PMID 16547522; gst pull down, PMID 16547522; pull down, PMID 17702576; enzymatic study, PMID 16547522
IKBKG physically interacts with RIPK2 (physical interaction). anti tag coimmunoprecipitation, kidney cell line, PMID 18079694
IKBKG physically interacts with TAB3 (physical interaction). anti tag coimmunoprecipitation, kidney cell line, PMID 15327770
IKBKG physically interacts with TBK1 (physical interaction). coimmunoprecipitation, kidney cell line, PMID 12133833
IKBKG physically interacts with TFG (physical interaction). coimmunoprecipitation, fibroblast, PMID 16547966; anti tag coimmunoprecipitation, kidney cell line, PMID 16547966
IKBKG physically interacts with TFG (physical interaction). two hybrid, PMID 16547966; affinity chromatography technology, PMID 16547966
IKBKG physically interacts with TNFRSF1A (physical interaction). anti tag coimmunoprecipitation, epithelial cell, cervical cancer cell line, PMID 10755617
IKBKG physically interacts with TNIP2 (physical interaction). anti tag coimmunoprecipitation, kidney cell line, PMID 14653779
IKBKG physically interacts with TNIP2 (physical interaction). gst pull down, PMID 14653779; pull down, PMID 14653779; two hybrid, PMID 21988832
IKBKG physically interacts with TNIP3 (physical interaction). anti tag coimmunoprecipitation, kidney, PMID 17485448
IKBKG physically interacts with TRADD (physical interaction). coimmunoprecipitation, epithelial cell, cervical cancer cell line, PMID 17702576
IKBKG physically interacts with TRAF6 (physical interaction). pull down, kidney cell line, PMID 18180283
IKBKG physically interacts with TRIM23 (physical interaction). pull down, PMID 20724660
IKBKG physically interacts with TRPC4AP (physical interaction). affinity chromatography technology, PMID 14585990
IKBKG physically interacts with TRPC4AP (physical interaction). anti tag coimmunoprecipitation, fibroblast, kidney, PMID 14585990
IKBKG physically interacts with Tnfaip3 (physical interaction). anti tag coimmunoprecipitation, embryonic kidney cell line, PMID 11389905
IKBKG physically interacts with Tnip3 (physical interaction). anti tag coimmunoprecipitation, kidney, PMID 17485448
IKBKG physically interacts with Traf6 (physical interaction). pull down, embryonic fibroblast cell line, PMID 18617513
IKBKG physically interacts with UBC (physical interaction). protein array, PMID 19285159; pull down, PMID 18216269; pull down, PMID 19675569; pull down, PMID 21113135; pull down, PMID 20010814; pull down, PMID 20959607; pull down, PMID 18931663; unspecified method, PMID 19033441; pull down, PMID 21212807; pull down, PMID 19285159; pull down, PMID 17702576; pull down, PMID 19303852; pull down, PMID 19422324; pull down, PMID 21622647; pull down, PMID 21153314; unspecified method, PMID 19763089; pull down, PMID 19373254; pull down, PMID 23746843; enzymatic study, PMID 21455180; pull down, PMID 25296760
IRAK1 physically interacts with IKBKG (physical interaction). coimmunoprecipitation, epithelial cell, cervical cancer cell line, PMID 11583588; pull down, PMID 18180283; pull down, PMID 18347055
Phosphorylation (phosphorylation; IKBKG as enzyme, IKBKG as enzyme, IKBKG as phospho donor, CYLD as enzyme target). in-gel kinase assay, T cell, T-lymphocyte cell line, PMID 15870263
Phosphorylation of NFKBIA by IKBKG (phosphorylation reaction; IKBKG as enzyme, NFKBIA as enzyme target). protein kinase assay, fibroblast, skin, PMID 24369075; protein kinase assay, PMID 16126728
Phosphorylation (phosphorylation; IKBKG as enzyme, IKBKG as enzyme, IKBKG as enzyme, NFKBIA as enzyme target). in-gel kinase assay, squamous epithelial cell, neck squamous cell carcinoma cell line, PMID 16818647; in-gel kinase assay, T cell, T-lymphocyte cell line, PMID 15870263; in-gel kinase assay, T cell, T-lymphocyte cell line, PMID 16603398
Phosphorylation (phosphorylation; IKBKG as enzyme, IKBKG as enzyme, IKBKG as phospho donor, NFKBIA as enzyme target). in-gel kinase assay, squamous epithelial cell, neck squamous cell carcinoma cell line, PMID 16818647; in-gel kinase assay, T cell, T-lymphocyte cell line, PMID 15870263; in-gel kinase assay, T cell, T-lymphocyte cell line, PMID 16603398
Phosphorylation (phosphorylation; IKBKG as enzyme, IKBKG as enzyme, NFKBIA as enzyme target). in-gel kinase assay, squamous epithelial cell, neck squamous cell carcinoma cell line, PMID 16818647; in-gel kinase assay, embryonic fibroblast cell line, PMID 18617513
Phosphorylation of IKBKG by IKBKB (phosphorylation; IKBKB as enzyme, IKBKG as enzyme target, IKBKG as phospho acceptor). in-gel kinase assay, PMID 12351658
SENP2 interacts with IKBKG (physical association). affinity chromatography technology, PMID 20098747; affinity chromatography technology, PMID 21777808; protein array, PMID 20098747; pull down, epithelial cell, embryonic kidney cell line, PMID 20098747
TXLNA interacts with IKBKG (physical association). anti tag coimmunoprecipitation, embryonic kidney cell line, PMID 14743216; tandem affinity purification, PMID 14743216